# Glycerol-3-phosphate dehydrogenase [NAD+], cytoplasmic (gene GPD1, UniProt Q5EA88, BMDBP00931) (part 15 of 47)

Organism: Bos taurus

## Pathways
Cardiolipin Biosynthesis CL(22:5(4Z,7Z,10Z,13Z,16Z)/22:6(4Z,7Z,10Z,13Z,16Z,19Z)/22:6(4Z,7Z,10Z,13Z,16Z,19Z)/20:4(5Z,8Z,11Z,14Z)) (SMP0080232); Cardiolipin Biosynthesis CL(22:5(4Z,7Z,10Z,13Z,16Z)/22:6(4Z,7Z,10Z,13Z,16Z,19Z)/22:6(4Z,7Z,10Z,13Z,16Z,19Z)/22:5(4Z,7Z,10Z,13Z,16Z)) (SMP0080233); Cardiolipin Biosynthesis CL(22:5(4Z,7Z,10Z,13Z,16Z)/22:6(4Z,7Z,10Z,13Z,16Z,19Z)/22:6(4Z,7Z,10Z,13Z,16Z,19Z)/22:5(7Z,10Z,13Z,16Z,19Z)) (SMP0080234); Cardiolipin Biosynthesis CL(22:5(4Z,7Z,10Z,13Z,16Z)/22:6(4Z,7Z,10Z,13Z,16Z,19Z)/22:6(4Z,7Z,10Z,13Z,16Z,19Z)/22:6(4Z,7Z,10Z,13Z,16Z,19Z)) (SMP0080235); Cardiolipin Biosynthesis CL(22:5(7Z,10Z,13Z,16Z,19Z)/16:0/22:5(7Z,10Z,13Z,16Z,19Z)/16:0) (SMP0080236); Cardiolipin Biosynthesis CL(22:5(7Z,10Z,13Z,16Z,19Z)/16:0/22:5(7Z,10Z,13Z,16Z,19Z)/16:1(9Z)) (SMP0080237); Cardiolipin Biosynthesis CL(22:5(7Z,10Z,13Z,16Z,19Z)/16:0/22:5(7Z,10Z,13Z,16Z,19Z)/18:0) (SMP0080238); Cardiolipin Biosynthesis CL(22:5(7Z,10Z,13Z,16Z,19Z)/16:0/22:5(7Z,10Z,13Z,16Z,19Z)/18:1(11Z)) (SMP0080239); Cardiolipin Biosynthesis CL(22:5(7Z,10Z,13Z,16Z,19Z)/16:0/22:5(7Z,10Z,13Z,16Z,19Z)/18:1(9Z)) (SMP0080240); Cardiolipin Biosynthesis CL(22:5(7Z,10Z,13Z,16Z,19Z)/16:0/22:5(7Z,10Z,13Z,16Z,19Z)/18:2(9Z,12Z)) (SMP0080241); Cardiolipin Biosynthesis CL(22:5(7Z,10Z,13Z,16Z,19Z)/16:0/22:5(7Z,10Z,13Z,16Z,19Z)/20:4(5Z,8Z,11Z,14Z)) (SMP0080242); Cardiolipin Biosynthesis CL(22:5(7Z,10Z,13Z,16Z,19Z)/16:0/22:5(7Z,10Z,13Z,16Z,19Z)/22:5(4Z,7Z,10Z,13Z,16Z)) (SMP0080243); Cardiolipin Biosynthesis CL(22:5(7Z,10Z,13Z,16Z,19Z)/16:0/22:5(7Z,10Z,13Z,16Z,19Z)/22:5(7Z,10Z,13Z,16Z,19Z)) (SMP0080244); Cardiolipin Biosynthesis CL(22:5(7Z,10Z,13Z,16Z,19Z)/16:0/22:5(7Z,10Z,13Z,16Z,19Z)/22:6(4Z,7Z,10Z,13Z,16Z,19Z)) (SMP0080245); Cardiolipin Biosynthesis CL(22:5(7Z,10Z,13Z,16Z,19Z)/16:0/22:6(4Z,7Z,10Z,13Z,16Z,19Z)/16:0) (SMP0080246); Cardiolipin Biosynthesis CL(22:5(7Z,10Z,13Z,16Z,19Z)/16:0/22:6(4Z,7Z,10Z,13Z,16Z,19Z)/22:5(4Z,7Z,10Z,13Z,16Z)) (SMP0080247); Cardiolipin Biosynthesis CL(22:5(7Z,10Z,13Z,16Z,19Z)/16:0/22:6(4Z,7Z,10Z,13Z,16Z,19Z)/22:5(7Z,10Z,13Z,16Z,19Z)) (SMP0080248); Cardiolipin Biosynthesis CL(22:5(7Z,10Z,13Z,16Z,19Z)/16:0/22:6(4Z,7Z,10Z,13Z,16Z,19Z)/22:6(4Z,7Z,10Z,13Z,16Z,19Z)) (SMP0080249); Cardiolipin Biosynthesis CL(22:5(7Z,10Z,13Z,16Z,19Z)/16:1(9Z)/22:5(7Z,10Z,13Z,16Z,19Z)/16:1(9Z)) (SMP0080250); Cardiolipin Biosynthesis CL(22:5(7Z,10Z,13Z,16Z,19Z)/16:1(9Z)/22:5(7Z,10Z,13Z,16Z,19Z)/18:1(11Z)) (SMP0080251); Cardiolipin Biosynthesis CL(22:5(7Z,10Z,13Z,16Z,19Z)/16:1(9Z)/22:5(7Z,10Z,13Z,16Z,19Z)/18:1(9Z)) (SMP0080252); Cardiolipin Biosynthesis CL(22:5(7Z,10Z,13Z,16Z,19Z)/16:1(9Z)/22:5(7Z,10Z,13Z,16Z,19Z)/18:2(9Z,12Z)) (SMP0080253); Cardiolipin Biosynthesis CL(22:5(7Z,10Z,13Z,16Z,19Z)/16:1(9Z)/22:5(7Z,10Z,13Z,16Z,19Z)/20:4(5Z,8Z,11Z,14Z)) (SMP0080254); Cardiolipin Biosynthesis CL(22:5(7Z,10Z,13Z,16Z,19Z)/16:1(9Z)/22:5(7Z,10Z,13Z,16Z,19Z)/22:5(4Z,7Z,10Z,13Z,16Z)) (SMP0080255); Cardiolipin Biosynthesis CL(22:5(7Z,10Z,13Z,16Z,19Z)/16:1(9Z)/22:5(7Z,10Z,13Z,16Z,19Z)/22:5(7Z,10Z,13Z,16Z,19Z)) (SMP0080256); Cardiolipin Biosynthesis CL(22:5(7Z,10Z,13Z,16Z,19Z)/16:1(9Z)/22:5(7Z,10Z,13Z,16Z,19Z)/22:6(4Z,7Z,10Z,13Z,16Z,19Z)) (SMP0080257); Cardiolipin Biosynthesis CL(22:5(7Z,10Z,13Z,16Z,19Z)/16:1(9Z)/22:6(4Z,7Z,10Z,13Z,16Z,19Z)/16:1(9Z)) (SMP0080258); Cardiolipin Biosynthesis CL(22:5(7Z,10Z,13Z,16Z,19Z)/16:1(9Z)/22:6(4Z,7Z,10Z,13Z,16Z,19Z)/22:5(4Z,7Z,10Z,13Z,16Z)) (SMP0080259); Cardiolipin Biosynthesis CL(22:5(7Z,10Z,13Z,16Z,19Z)/16:1(9Z)/22:6(4Z,7Z,10Z,13Z,16Z,19Z)/22:5(7Z,10Z,13Z,16Z,19Z)) (SMP0080260); Cardiolipin Biosynthesis CL(22:5(7Z,10Z,13Z,16Z,19Z)/16:1(9Z)/22:6(4Z,7Z,10Z,13Z,16Z,19Z)/22:6(4Z,7Z,10Z,13Z,16Z,19Z)) (SMP0080261); Cardiolipin Biosynthesis CL(22:5(7Z,10Z,13Z,16Z,19Z)/18:0/22:5(7Z,10Z,13Z,16Z,19Z)/16:1(9Z)) (SMP0080262); Cardiolipin Biosynthesis CL(22:5(7Z,10Z,13Z,16Z,19Z)/18:0/22:5(7Z,10Z,13Z,16Z,19Z)/18:0) (SMP0080263); Cardiolipin Biosynthesis CL(22:5(7Z,10Z,13Z,16Z,19Z)/18:0/22:5(7Z,10Z,13Z,16Z,19Z)/18:1(11Z)) (SMP0080264); Cardiolipin Biosynthesis CL(22:5(7Z,10Z,13Z,16Z,19Z)/18:0/22:5(7Z,10Z,13Z,16Z,19Z)/18:1(9Z)) (SMP0080265); Cardiolipin Biosynthesis CL(22:5(7Z,10Z,13Z,16Z,19Z)/18:0/22:5(7Z,10Z,13Z,16Z,19Z)/18:2(9Z,12Z)) (SMP0080266); Cardiolipin Biosynthesis CL(22:5(7Z,10Z,13Z,16Z,19Z)/18:0/22:5(7Z,10Z,13Z,16Z,19Z)/20:4(5Z,8Z,11Z,14Z)) (SMP0080267); Cardiolipin Biosynthesis CL(22:5(7Z,10Z,13Z,16Z,19Z)/18:0/22:5(7Z,10Z,13Z,16Z,19Z)/22:5(4Z,7Z,10Z,13Z,16Z)) (SMP0080268); Cardiolipin Biosynthesis CL(22:5(7Z,10Z,13Z,16Z,19Z)/18:0/22:5(7Z,10Z,13Z,16Z,19Z)/22:5(7Z,10Z,13Z,16Z,19Z)) (SMP0080269); Cardiolipin Biosynthesis CL(22:5(7Z,10Z,13Z,16Z,19Z)/18:0/22:5(7Z,10Z,13Z,16Z,19Z)/22:6(4Z,7Z,10Z,13Z,16Z,19Z)) (SMP0080270); Cardiolipin Biosynthesis CL(22:5(7Z,10Z,13Z,16Z,19Z)/18:0/22:6(4Z,7Z,10Z,13Z,16Z,19Z)/18:0) (SMP0080271); Cardiolipin Biosynthesis CL(22:5(7Z,10Z,13Z,16Z,19Z)/18:0/22:6(4Z,7Z,10Z,13Z,16Z,19Z)/22:5(4Z,7Z,10Z,13Z,16Z)) (SMP0080272); Cardiolipin Biosynthesis CL(22:5(7Z,10Z,13Z,16Z,19Z)/18:0/22:6(4Z,7Z,10Z,13Z,16Z,19Z)/22:5(7Z,10Z,13Z,16Z,19Z)) (SMP0080273); Cardiolipin Biosynthesis CL(22:5(7Z,10Z,13Z,16Z,19Z)/18:0/22:6(4Z,7Z,10Z,13Z,16Z,19Z)/22:6(4Z,7Z,10Z,13Z,16Z,19Z)) (SMP0080274); Cardiolipin Biosynthesis CL(22:5(7Z,10Z,13Z,16Z,19Z)/18:1(11Z)/22:5(7Z,10Z,13Z,16Z,19Z)/18:1(11Z)) (SMP0080275); Cardiolipin Biosynthesis CL(22:5(7Z,10Z,13Z,16Z,19Z)/18:1(11Z)/22:5(7Z,10Z,13Z,16Z,19Z)/18:1(9Z)) (SMP0080276); Cardiolipin Biosynthesis CL(22:5(7Z,10Z,13Z,16Z,19Z)/18:1(11Z)/22:5(7Z,10Z,13Z,16Z,19Z)/18:2(9Z,12Z)) (SMP0080277); Cardiolipin Biosynthesis CL(22:5(7Z,10Z,13Z,16Z,19Z)/18:1(11Z)/22:5(7Z,10Z,13Z,16Z,19Z)/20:4(5Z,8Z,11Z,14Z)) (SMP0080278); Cardiolipin Biosynthesis CL(22:5(7Z,10Z,13Z,16Z,19Z)/18:1(11Z)/22:5(7Z,10Z,13Z,16Z,19Z)/22:5(4Z,7Z,10Z,13Z,16Z)) (SMP0080279); Cardiolipin Biosynthesis CL(22:5(7Z,10Z,13Z,16Z,19Z)/18:1(11Z)/22:5(7Z,10Z,13Z,16Z,19Z)/22:5(7Z,10Z,13Z,16Z,19Z)) (SMP0080280); Cardiolipin Biosynthesis CL(22:5(7Z,10Z,13Z,16Z,19Z)/18:1(11Z)/22:5(7Z,10Z,13Z,16Z,19Z)/22:6(4Z,7Z,10Z,13Z,16Z,19Z)) (SMP0080281); Cardiolipin Biosynthesis CL(22:5(7Z,10Z,13Z,16Z,19Z)/18:1(11Z)/22:6(4Z,7Z,10Z,13Z,16Z,19Z)/18:1(11Z)) (SMP0080282); Cardiolipin Biosynthesis CL(22:5(7Z,10Z,13Z,16Z,19Z)/18:1(11Z)/22:6(4Z,7Z,10Z,13Z,16Z,19Z)/18:1(9Z)) (SMP0080283); Cardiolipin Biosynthesis CL(22:5(7Z,10Z,13Z,16Z,19Z)/18:1(11Z)/22:6(4Z,7Z,10Z,13Z,16Z,19Z)/22:5(4Z,7Z,10Z,13Z,16Z)) (SMP0080284); Cardiolipin Biosynthesis CL(22:5(7Z,10Z,13Z,16Z,19Z)/18:1(11Z)/22:6(4Z,7Z,10Z,13Z,16Z,19Z)/22:5(7Z,10Z,13Z,16Z,19Z)) (SMP0080285); Cardiolipin Biosynthesis CL(22:5(7Z,10Z,13Z,16Z,19Z)/18:1(11Z)/22:6(4Z,7Z,10Z,13Z,16Z,19Z)/22:6(4Z,7Z,10Z,13Z,16Z,19Z)) (SMP0080286); Cardiolipin Biosynthesis CL(22:5(7Z,10Z,13Z,16Z,19Z)/18:1(9Z)/22:5(7Z,10Z,13Z,16Z,19Z)/18:1(9Z)) (SMP0080287); Cardiolipin Biosynthesis CL(22:5(7Z,10Z,13Z,16Z,19Z)/18:1(9Z)/22:5(7Z,10Z,13Z,16Z,19Z)/18:2(9Z,12Z)) (SMP0080288); Cardiolipin Biosynthesis CL(22:5(7Z,10Z,13Z,16Z,19Z)/18:1(9Z)/22:5(7Z,10Z,13Z,16Z,19Z)/20:4(5Z,8Z,11Z,14Z)) (SMP0080289); Cardiolipin Biosynthesis CL(22:5(7Z,10Z,13Z,16Z,19Z)/18:1(9Z)/22:5(7Z,10Z,13Z,16Z,19Z)/22:5(4Z,7Z,10Z,13Z,16Z)) (SMP0080290); Cardiolipin Biosynthesis CL(22:5(7Z,10Z,13Z,16Z,19Z)/18:1(9Z)/22:5(7Z,10Z,13Z,16Z,19Z)/22:5(7Z,10Z,13Z,16Z,19Z)) (SMP0080291); Cardiolipin Biosynthesis CL(22:5(7Z,10Z,13Z,16Z,19Z)/18:1(9Z)/22:5(7Z,10Z,13Z,16Z,19Z)/22:6(4Z,7Z,10Z,13Z,16Z,19Z)) (SMP0080292); Cardiolipin Biosynthesis CL(22:5(7Z,10Z,13Z,16Z,19Z)/18:1(9Z)/22:6(4Z,7Z,10Z,13Z,16Z,19Z)/18:1(11Z)) (SMP0080293); Cardiolipin Biosynthesis CL(22:5(7Z,10Z,13Z,16Z,19Z)/18:1(9Z)/22:6(4Z,7Z,10Z,13Z,16Z,19Z)/18:1(9Z)) (SMP0080294); Cardiolipin Biosynthesis CL(22:5(7Z,10Z,13Z,16Z,19Z)/18:1(9Z)/22:6(4Z,7Z,10Z,13Z,16Z,19Z)/22:5(4Z,7Z,10Z,13Z,16Z)) (SMP0080295); Cardiolipin Biosynthesis CL(22:5(7Z,10Z,13Z,16Z,19Z)/18:1(9Z)/22:6(4Z,7Z,10Z,13Z,16Z,19Z)/22:5(7Z,10Z,13Z,16Z,19Z)) (SMP0080296); Cardiolipin Biosynthesis CL(22:5(7Z,10Z,13Z,16Z,19Z)/18:1(9Z)/22:6(4Z,7Z,10Z,13Z,16Z,19Z)/22:6(4Z,7Z,10Z,13Z,16Z,19Z)) (SMP0080297); Cardiolipin Biosynthesis CL(22:5(7Z,10Z,13Z,16Z,19Z)/18:2(9Z,12Z)/18:2(9Z,12Z)/18:1(11Z)) (SMP0080298); Cardiolipin Biosynthesis CL(22:5(7Z,10Z,13Z,16Z,19Z)/18:2(9Z,12Z)/18:2(9Z,12Z)/18:1(9Z)) (SMP0080299); Cardiolipin Biosynthesis CL(22:5(7Z,10Z,13Z,16Z,19Z)/18:2(9Z,12Z)/22:5(7Z,10Z,13Z,16Z,19Z)/18:2(9Z,12Z)) (SMP0080300); Cardiolipin Biosynthesis CL(22:5(7Z,10Z,13Z,16Z,19Z)/18:2(9Z,12Z)/22:5(7Z,10Z,13Z,16Z,19Z)/20:4(5Z,8Z,11Z,14Z)) (SMP0080301); Cardiolipin Biosynthesis CL(22:5(7Z,10Z,13Z,16Z,19Z)/18:2(9Z,12Z)/22:5(7Z,10Z,13Z,16Z,19Z)/22:5(4Z,7Z,10Z,13Z,16Z)) (SMP0080302); Cardiolipin Biosynthesis CL(22:5(7Z,10Z,13Z,16Z,19Z)/18:2(9Z,12Z)/22:5(7Z,10Z,13Z,16Z,19Z)/22:5(7Z,10Z,13Z,16Z,19Z)) (SMP0080303); Cardiolipin Biosynthesis CL(22:5(7Z,10Z,13Z,16Z,19Z)/18:2(9Z,12Z)/22:5(7Z,10Z,13Z,16Z,19Z)/22:6(4Z,7Z,10Z,13Z,16Z,19Z)) (SMP0080304); Cardiolipin Biosynthesis CL(22:5(7Z,10Z,13Z,16Z,19Z)/18:2(9Z,12Z)/22:6(4Z,7Z,10Z,13Z,16Z,19Z)/18:2(9Z,12Z)) (SMP0080305); Cardiolipin Biosynthesis CL(22:5(7Z,10Z,13Z,16Z,19Z)/18:2(9Z,12Z)/22:6(4Z,7Z,10Z,13Z,16Z,19Z)/22:5(4Z,7Z,10Z,13Z,16Z)) (SMP0080306); Cardiolipin Biosynthesis CL(22:5(7Z,10Z,13Z,16Z,19Z)/18:2(9Z,12Z)/22:6(4Z,7Z,10Z,13Z,16Z,19Z)/22:5(7Z,10Z,13Z,16Z,19Z)) (SMP0080307); Cardiolipin Biosynthesis CL(22:5(7Z,10Z,13Z,16Z,19Z)/18:2(9Z,12Z)/22:6(4Z,7Z,10Z,13Z,16Z,19Z)/22:6(4Z,7Z,10Z,13Z,16Z,19Z)) (SMP0080308); Cardiolipin Biosynthesis CL(22:5(7Z,10Z,13Z,16Z,19Z)/20:4(5Z,8Z,11Z,14Z)/22:5(7Z,10Z,13Z,16Z,19Z)/20:4(5Z,8Z,11Z,14Z)) (SMP0080309); Cardiolipin Biosynthesis CL(22:5(7Z,10Z,13Z,16Z,19Z)/20:4(5Z,8Z,11Z,14Z)/22:5(7Z,10Z,13Z,16Z,19Z)/22:5(4Z,7Z,10Z,13Z,16Z)) (SMP0080310); Cardiolipin Biosynthesis CL(22:5(7Z,10Z,13Z,16Z,19Z)/20:4(5Z,8Z,11Z,14Z)/22:5(7Z,10Z,13Z,16Z,19Z)/22:5(7Z,10Z,13Z,16Z,19Z)) (SMP0080311); Cardiolipin Biosynthesis CL(22:5(7Z,10Z,13Z,16Z,19Z)/20:4(5Z,8Z,11Z,14Z)/22:5(7Z,10Z,13Z,16Z,19Z)/22:6(4Z,7Z,10Z,13Z,16Z,19Z)) (SMP0080312); Cardiolipin Biosynthesis CL(22:5(7Z,10Z,13Z,16Z,19Z)/20:4(5Z,8Z,11Z,14Z)/22:6(4Z,7Z,10Z,13Z,16Z,19Z)/20:4(5Z,8Z,11Z,14Z)) (SMP0080313); Cardiolipin Biosynthesis CL(22:5(7Z,10Z,13Z,16Z,19Z)/20:4(5Z,8Z,11Z,14Z)/22:6(4Z,7Z,10Z,13Z,16Z,19Z)/22:5(4Z,7Z,10Z,13Z,16Z)) (SMP0080314); Cardiolipin Biosynthesis CL(22:5(7Z,10Z,13Z,16Z,19Z)/20:4(5Z,8Z,11Z,14Z)/22:6(4Z,7Z,10Z,13Z,16Z,19Z)/22:5(7Z,10Z,13Z,16Z,19Z)) (SMP0080315); Cardiolipin Biosynthesis CL(22:5(7Z,10Z,13Z,16Z,19Z)/20:4(5Z,8Z,11Z,14Z)/22:6(4Z,7Z,10Z,13Z,16Z,19Z)/22:6(4Z,7Z,10Z,13Z,16Z,19Z)) (SMP0080316); Cardiolipin Biosynthesis CL(22:5(7Z,10Z,13Z,16Z,19Z)/22:5(4Z,7Z,10Z,13Z,16Z)/22:5(7Z,10Z,13Z,16Z,19Z)/22:5(4Z,7Z,10Z,13Z,16Z)) (SMP0080317); Cardiolipin Biosynthesis CL(22:5(7Z,10Z,13Z,16Z,19Z)/22:5(4Z,7Z,10Z,13Z,16Z)/22:5(7Z,10Z,13Z,16Z,19Z)/22:5(7Z,10Z,13Z,16Z,19Z)) (SMP0080318); Cardiolipin Biosynthesis CL(22:5(7Z,10Z,13Z,16Z,19Z)/22:5(4Z,7Z,10Z,13Z,16Z)/22:5(7Z,10Z,13Z,16Z,19Z)/22:6(4Z,7Z,10Z,13Z,16Z,19Z)) (SMP0080319); Cardiolipin Biosynthesis CL(22:5(7Z,10Z,13Z,16Z,19Z)/22:5(4Z,7Z,10Z,13Z,16Z)/22:6(4Z,7Z,10Z,13Z,16Z,19Z)/16:0) (SMP0080320); Cardiolipin Biosynthesis CL(22:5(7Z,10Z,13Z,16Z,19Z)/22:5(4Z,7Z,10Z,13Z,16Z)/22:6(4Z,7Z,10Z,13Z,16Z,19Z)/16:1(9Z)) (SMP0080321); Cardiolipin Biosynthesis CL(22:5(7Z,10Z,13Z,16Z,19Z)/22:5(4Z,7Z,10Z,13Z,16Z)/22:6(4Z,7Z,10Z,13Z,16Z,19Z)/18:0) (SMP0080322); Cardiolipin Biosynthesis CL(22:5(7Z,10Z,13Z,16Z,19Z)/22:5(4Z,7Z,10Z,13Z,16Z)/22:6(4Z,7Z,10Z,13Z,16Z,19Z)/18:1(11Z)) (SMP0080323); Cardiolipin Biosynthesis CL(22:5(7Z,10Z,13Z,16Z,19Z)/22:5(4Z,7Z,10Z,13Z,16Z)/22:6(4Z,7Z,10Z,13Z,16Z,19Z)/18:1(9Z)) (SMP0080324); Cardiolipin Biosynthesis CL(22:5(7Z,10Z,13Z,16Z,19Z)/22:5(4Z,7Z,10Z,13Z,16Z)/22:6(4Z,7Z,10Z,13Z,16Z,19Z)/18:2(9Z,12Z)) (SMP0080325); Cardiolipin Biosynthesis CL(22:5(7Z,10Z,13Z,16Z,19Z)/22:5(4Z,7Z,10Z,13Z,16Z)/22:6(4Z,7Z,10Z,13Z,16Z,19Z)/20:4(5Z,8Z,11Z,14Z)) (SMP0080326); Cardiolipin Biosynthesis CL(22:5(7Z,10Z,13Z,16Z,19Z)/22:5(4Z,7Z,10Z,13Z,16Z)/22:6(4Z,7Z,10Z,13Z,16Z,19Z)/22:5(4Z,7Z,10Z,13Z,16Z)) (SMP0080327); Cardiolipin Biosynthesis CL(22:5(7Z,10Z,13Z,16Z,19Z)/22:5(4Z,7Z,10Z,13Z,16Z)/22:6(4Z,7Z,10Z,13Z,16Z,19Z)/22:5(7Z,10Z,13Z,16Z,19Z)) (SMP0080328); Cardiolipin Biosynthesis CL(22:5(7Z,10Z,13Z,16Z,19Z)/22:5(4Z,7Z,10Z,13Z,16Z)/22:6(4Z,7Z,10Z,13Z,16Z,19Z)/22:6(4Z,7Z,10Z,13Z,16Z,19Z)) (SMP0080329); Cardiolipin Biosynthesis CL(22:5(7Z,10Z,13Z,16Z,19Z)/22:5(7Z,10Z,13Z,16Z,19Z)/22:5(7Z,10Z,13Z,16Z,19Z)/22:5(7Z,10Z,13Z,16Z,19Z)) (SMP0080330); Cardiolipin Biosynthesis CL(22:5(7Z,10Z,13Z,16Z,19Z)/22:5(7Z,10Z,13Z,16Z,19Z)/22:5(7Z,10Z,13Z,16Z,19Z)/22:6(4Z,7Z,10Z,13Z,16Z,19Z)) (SMP0080331); Cardiolipin Biosynthesis CL(22:5(7Z,10Z,13Z,16Z,19Z)/22:5(7Z,10Z,13Z,16Z,19Z)/22:6(4Z,7Z,10Z,13Z,16Z,19Z)/16:0) (SMP0080332); Cardiolipin Biosynthesis CL(22:5(7Z,10Z,13Z,16Z,19Z)/22:5(7Z,10Z,13Z,16Z,19Z)/22:6(4Z,7Z,10Z,13Z,16Z,19Z)/16:1(9Z)) (SMP0080333); Cardiolipin Biosynthesis CL(22:5(7Z,10Z,13Z,16Z,19Z)/22:5(7Z,10Z,13Z,16Z,19Z)/22:6(4Z,7Z,10Z,13Z,16Z,19Z)/18:0) (SMP0080334); Cardiolipin Biosynthesis CL(22:5(7Z,10Z,13Z,16Z,19Z)/22:5(7Z,10Z,13Z,16Z,19Z)/22:6(4Z,7Z,10Z,13Z,16Z,19Z)/18:1(11Z)) (SMP0080335); Cardiolipin Biosynthesis CL(22:5(7Z,10Z,13Z,16Z,19Z)/22:5(7Z,10Z,13Z,16Z,19Z)/22:6(4Z,7Z,10Z,13Z,16Z,19Z)/18:1(9Z)) (SMP0080336); Cardiolipin Biosynthesis CL(22:5(7Z,10Z,13Z,16Z,19Z)/22:5(7Z,10Z,13Z,16Z,19Z)/22:6(4Z,7Z,10Z,13Z,16Z,19Z)/18:2(9Z,12Z)) (SMP0080337); Cardiolipin Biosynthesis CL(22:5(7Z,10Z,13Z,16Z,19Z)/22:5(7Z,10Z,13Z,16Z,19Z)/22:6(4Z,7Z,10Z,13Z,16Z,19Z)/20:4(5Z,8Z,11Z,14Z)) (SMP0080338); Cardiolipin Biosynthesis CL(22:5(7Z,10Z,13Z,16Z,19Z)/22:5(7Z,10Z,13Z,16Z,19Z)/22:6(4Z,7Z,10Z,13Z,16Z,19Z)/22:5(4Z,7Z,10Z,13Z,16Z)) (SMP0080339); Cardiolipin Biosynthesis CL(22:5(7Z,10Z,13Z,16Z,19Z)/22:5(7Z,10Z,13Z,16Z,19Z)/22:6(4Z,7Z,10Z,13Z,16Z,19Z)/22:5(7Z,10Z,13Z,16Z,19Z)) (SMP0080340); Cardiolipin Biosynthesis CL(22:5(7Z,10Z,13Z,16Z,19Z)/22:5(7Z,10Z,13Z,16Z,19Z)/22:6(4Z,7Z,10Z,13Z,16Z,19Z)/22:6(4Z,7Z,10Z,13Z,16Z,19Z)) (SMP0080341); Cardiolipin Biosynthesis CL(22:5(7Z,10Z,13Z,16Z,19Z)/22:6(4Z,7Z,10Z,13Z,16Z,19Z)/22:5(7Z,10Z,13Z,16Z,19Z)/22:6(4Z,7Z,10Z,13Z,16Z,19Z)) (SMP0080342); Cardiolipin Biosynthesis CL(22:5(7Z,10Z,13Z,16Z,19Z)/22:6(4Z,7Z,10Z,13Z,16Z,19Z)/22:6(4Z,7Z,10Z,13Z,16Z,19Z)/16:0) (SMP0080343); Cardiolipin Biosynthesis CL(22:5(7Z,10Z,13Z,16Z,19Z)/22:6(4Z,7Z,10Z,13Z,16Z,19Z)/22:6(4Z,7Z,10Z,13Z,16Z,19Z)/16:1(9Z)) (SMP0080344); Cardiolipin Biosynthesis CL(22:5(7Z,10Z,13Z,16Z,19Z)/22:6(4Z,7Z,10Z,13Z,16Z,19Z)/22:6(4Z,7Z,10Z,13Z,16Z,19Z)/18:0) (SMP0080345); Cardiolipin Biosynthesis CL(22:5(7Z,10Z,13Z,16Z,19Z)/22:6(4Z,7Z,10Z,13Z,16Z,19Z)/22:6(4Z,7Z,10Z,13Z,16Z,19Z)/18:1(11Z)) (SMP0080346); Cardiolipin Biosynthesis CL(22:5(7Z,10Z,13Z,16Z,19Z)/22:6(4Z,7Z,10Z,13Z,16Z,19Z)/22:6(4Z,7Z,10Z,13Z,16Z,19Z)/18:1(9Z)) (SMP0080347); Cardiolipin Biosynthesis CL(22:5(7Z,10Z,13Z,16Z,19Z)/22:6(4Z,7Z,10Z,13Z,16Z,19Z)/22:6(4Z,7Z,10Z,13Z,16Z,19Z)/18:2(9Z,12Z)) (SMP0080348); Cardiolipin Biosynthesis CL(22:5(7Z,10Z,13Z,16Z,19Z)/22:6(4Z,7Z,10Z,13Z,16Z,19Z)/22:6(4Z,7Z,10Z,13Z,16Z,19Z)/20:4(5Z,8Z,11Z,14Z)) (SMP0080349); Cardiolipin Biosynthesis CL(22:5(7Z,10Z,13Z,16Z,19Z)/22:6(4Z,7Z,10Z,13Z,16Z,19Z)/22:6(4Z,7Z,10Z,13Z,16Z,19Z)/22:5(4Z,7Z,10Z,13Z,16Z)) (SMP0080350); Cardiolipin Biosynthesis CL(22:5(7Z,10Z,13Z,16Z,19Z)/22:6(4Z,7Z,10Z,13Z,16Z,19Z)/22:6(4Z,7Z,10Z,13Z,16Z,19Z)/22:5(7Z,10Z,13Z,16Z,19Z)) (SMP0080351); Cardiolipin Biosynthesis CL(22:5(7Z,10Z,13Z,16Z,19Z)/22:6(4Z,7Z,10Z,13Z,16Z,19Z)/22:6(4Z,7Z,10Z,13Z,16Z,19Z)/22:6(4Z,7Z,10Z,13Z,16Z,19Z)) (SMP0080352); Cardiolipin Biosynthesis CL(22:6(4Z,7Z,10Z,13Z,16Z,19Z)/16:0/22:6(4Z,7Z,10Z,13Z,16Z,19Z)/16:0) (SMP0080353); Cardiolipin Biosynthesis CL(22:6(4Z,7Z,10Z,13Z,16Z,19Z)/16:0/22:6(4Z,7Z,10Z,13Z,16Z,19Z)/16:1(9Z)) (SMP0080354); Cardiolipin Biosynthesis CL(22:6(4Z,7Z,10Z,13Z,16Z,19Z)/16:0/22:6(4Z,7Z,10Z,13Z,16Z,19Z)/18:0) (SMP0080355); Cardiolipin Biosynthesis CL(22:6(4Z,7Z,10Z,13Z,16Z,19Z)/16:0/22:6(4Z,7Z,10Z,13Z,16Z,19Z)/18:1(11Z)) (SMP0080356); Cardiolipin Biosynthesis CL(22:6(4Z,7Z,10Z,13Z,16Z,19Z)/16:0/22:6(4Z,7Z,10Z,13Z,16Z,19Z)/18:1(9Z)) (SMP0080357); Cardiolipin Biosynthesis CL(22:6(4Z,7Z,10Z,13Z,16Z,19Z)/16:0/22:6(4Z,7Z,10Z,13Z,16Z,19Z)/18:2(9Z,12Z)) (SMP0080358); Cardiolipin Biosynthesis CL(22:6(4Z,7Z,10Z,13Z,16Z,19Z)/16:0/22:6(4Z,7Z,10Z,13Z,16Z,19Z)/20:4(5Z,8Z,11Z,14Z)) (SMP0080359); Cardiolipin Biosynthesis CL(22:6(4Z,7Z,10Z,13Z,16Z,19Z)/16:0/22:6(4Z,7Z,10Z,13Z,16Z,19Z)/22:5(4Z,7Z,10Z,13Z,16Z)) (SMP0080360); Cardiolipin Biosynthesis CL(22:6(4Z,7Z,10Z,13Z,16Z,19Z)/16:0/22:6(4Z,7Z,10Z,13Z,16Z,19Z)/22:5(7Z,10Z,13Z,16Z,19Z)) (SMP0080361); Cardiolipin Biosynthesis CL(22:6(4Z,7Z,10Z,13Z,16Z,19Z)/16:0/22:6(4Z,7Z,10Z,13Z,16Z,19Z)/22:6(4Z,7Z,10Z,13Z,16Z,19Z)) (SMP0080362); Cardiolipin Biosynthesis CL(22:6(4Z,7Z,10Z,13Z,16Z,19Z)/16:1(9Z)/22:6(4Z,7Z,10Z,13Z,16Z,19Z)/16:1(9Z)) (SMP0080363); Cardiolipin Biosynthesis CL(22:6(4Z,7Z,10Z,13Z,16Z,19Z)/16:1(9Z)/22:6(4Z,7Z,10Z,13Z,16Z,19Z)/18:1(11Z)) (SMP0080364); Cardiolipin Biosynthesis CL(22:6(4Z,7Z,10Z,13Z,16Z,19Z)/16:1(9Z)/22:6(4Z,7Z,10Z,13Z,16Z,19Z)/18:1(9Z)) (SMP0080365); Cardiolipin Biosynthesis CL(22:6(4Z,7Z,10Z,13Z,16Z,19Z)/16:1(9Z)/22:6(4Z,7Z,10Z,13Z,16Z,19Z)/18:2(9Z,12Z)) (SMP0080366); Cardiolipin Biosynthesis CL(22:6(4Z,7Z,10Z,13Z,16Z,19Z)/16:1(9Z)/22:6(4Z,7Z,10Z,13Z,16Z,19Z)/20:4(5Z,8Z,11Z,14Z)) (SMP0080367); Cardiolipin Biosynthesis CL(22:6(4Z,7Z,10Z,13Z,16Z,19Z)/16:1(9Z)/22:6(4Z,7Z,10Z,13Z,16Z,19Z)/22:5(4Z,7Z,10Z,13Z,16Z)) (SMP0080368); Cardiolipin Biosynthesis CL(22:6(4Z,7Z,10Z,13Z,16Z,19Z)/16:1(9Z)/22:6(4Z,7Z,10Z,13Z,16Z,19Z)/22:5(7Z,10Z,13Z,16Z,19Z)) (SMP0080369); Cardiolipin Biosynthesis CL(22:6(4Z,7Z,10Z,13Z,16Z,19Z)/16:1(9Z)/22:6(4Z,7Z,10Z,13Z,16Z,19Z)/22:6(4Z,7Z,10Z,13Z,16Z,19Z)) (SMP0080370); Cardiolipin Biosynthesis CL(22:6(4Z,7Z,10Z,13Z,16Z,19Z)/18:0/22:6(4Z,7Z,10Z,13Z,16Z,19Z)/16:1(9Z)) (SMP0080371); Cardiolipin Biosynthesis CL(22:6(4Z,7Z,10Z,13Z,16Z,19Z)/18:0/22:6(4Z,7Z,10Z,13Z,16Z,19Z)/18:0) (SMP0080372); Cardiolipin Biosynthesis CL(22:6(4Z,7Z,10Z,13Z,16Z,19Z)/18:0/22:6(4Z,7Z,10Z,13Z,16Z,19Z)/18:1(11Z)) (SMP0080373); Cardiolipin Biosynthesis CL(22:6(4Z,7Z,10Z,13Z,16Z,19Z)/18:0/22:6(4Z,7Z,10Z,13Z,16Z,19Z)/18:1(9Z)) (SMP0080374); Cardiolipin Biosynthesis CL(22:6(4Z,7Z,10Z,13Z,16Z,19Z)/18:0/22:6(4Z,7Z,10Z,13Z,16Z,19Z)/18:2(9Z,12Z)) (SMP0080375); Cardiolipin Biosynthesis CL(22:6(4Z,7Z,10Z,13Z,16Z,19Z)/18:0/22:6(4Z,7Z,10Z,13Z,16Z,19Z)/20:4(5Z,8Z,11Z,14Z)) (SMP0080376); Cardiolipin Biosynthesis CL(22:6(4Z,7Z,10Z,13Z,16Z,19Z)/18:0/22:6(4Z,7Z,10Z,13Z,16Z,19Z)/22:5(4Z,7Z,10Z,13Z,16Z)) (SMP0080377); Cardiolipin Biosynthesis CL(22:6(4Z,7Z,10Z,13Z,16Z,19Z)/18:0/22:6(4Z,7Z,10Z,13Z,16Z,19Z)/22:5(7Z,10Z,13Z,16Z,19Z)) (SMP0080378); Cardiolipin Biosynthesis CL(22:6(4Z,7Z,10Z,13Z,16Z,19Z)/18:0/22:6(4Z,7Z,10Z,13Z,16Z,19Z)/22:6(4Z,7Z,10Z,13Z,16Z,19Z)) (SMP0080379); Cardiolipin Biosynthesis CL(22:6(4Z,7Z,10Z,13Z,16Z,19Z)/18:1(11Z)/22:6(4Z,7Z,10Z,13Z,16Z,19Z)/18:1(11Z)) (SMP0080380); Cardiolipin Biosynthesis CL(22:6(4Z,7Z,10Z,13Z,16Z,19Z)/18:1(11Z)/22:6(4Z,7Z,10Z,13Z,16Z,19Z)/18:1(9Z)) (SMP0080381); Cardiolipin Biosynthesis CL(22:6(4Z,7Z,10Z,13Z,16Z,19Z)/18:1(11Z)/22:6(4Z,7Z,10Z,13Z,16Z,19Z)/18:2(9Z,12Z)) (SMP0080382); Cardiolipin Biosynthesis CL(22:6(4Z,7Z,10Z,13Z,16Z,19Z)/18:1(11Z)/22:6(4Z,7Z,10Z,13Z,16Z,19Z)/20:4(5Z,8Z,11Z,14Z)) (SMP0080383); Cardiolipin Biosynthesis CL(22:6(4Z,7Z,10Z,13Z,16Z,19Z)/18:1(11Z)/22:6(4Z,7Z,10Z,13Z,16Z,19Z)/22:5(4Z,7Z,10Z,13Z,16Z)) (SMP0080384); Cardiolipin Biosynthesis CL(22:6(4Z,7Z,10Z,13Z,16Z,19Z)/18:1(11Z)/22:6(4Z,7Z,10Z,13Z,16Z,19Z)/22:5(7Z,10Z,13Z,16Z,19Z)) (SMP0080385); Cardiolipin Biosynthesis CL(22:6(4Z,7Z,10Z,13Z,16Z,19Z)/18:1(11Z)/22:6(4Z,7Z,10Z,13Z,16Z,19Z)/22:6(4Z,7Z,10Z,13Z,16Z,19Z)) (SMP0080386); Cardiolipin Biosynthesis CL(22:6(4Z,7Z,10Z,13Z,16Z,19Z)/18:1(9Z)/22:6(4Z,7Z,10Z,13Z,16Z,19Z)/18:1(9Z)) (SMP0080387); Cardiolipin Biosynthesis CL(22:6(4Z,7Z,10Z,13Z,16Z,19Z)/18:1(9Z)/22:6(4Z,7Z,10Z,13Z,16Z,19Z)/18:2(9Z,12Z)) (SMP0080388); Cardiolipin Biosynthesis CL(22:6(4Z,7Z,10Z,13Z,16Z,19Z)/18:1(9Z)/22:6(4Z,7Z,10Z,13Z,16Z,19Z)/20:4(5Z,8Z,11Z,14Z)) (SMP0080389); Cardiolipin Biosynthesis CL(22:6(4Z,7Z,10Z,13Z,16Z,19Z)/18:1(9Z)/22:6(4Z,7Z,10Z,13Z,16Z,19Z)/22:5(4Z,7Z,10Z,13Z,16Z)) (SMP0080390); Cardiolipin Biosynthesis CL(22:6(4Z,7Z,10Z,13Z,16Z,19Z)/18:1(9Z)/22:6(4Z,7Z,10Z,13Z,16Z,19Z)/22:5(7Z,10Z,13Z,16Z,19Z)) (SMP0080391)